Pathway figure: Physiological effects of ROS on synaptic plasticity
Paper: Reactive Oxygen Species: Physiological and Physiopathological Effects on Synaptic Plasticity. Thiago Fernando Beckhauser, et al. J Exp Neurosci. 2016;10(Suppl 1):23-48. PMC5012454, F1

Caption: Physiological effects of ROS on synaptic plasticity. NMDA receptor stimulation (1) during normal brain activity results in calcium influx. Neural nitric oxide synthase (nNOS) is activated (2) through the Ca2+-dependent pathway involving calmodulin. Stimulation of nNOS leads to controlled bursts of superoxide production from NADPH oxidase (3) via protein kinase G (PKG). Superoxide is rapidly transmuted to H2O2, which pass the membrane and participate in various cellular processes. H2O2 and calcium are required for the recruiting of protein kinase C (PKC) and extracellular signal-regulated kinase (ERK) (4). H2O2 also facilitates the calmodulin-dependent activation of neurogranine and calcium calmodulin kinase II (CaMKII) sequentially (5). Nitric oxide (NO) produced by nNOS allows the entrance of Fe2+ through interaction with the divalent metal transporter 1 (DMT-1) (6). H2O2 and Fe2+ react to form the high reactive species OH−, which stimulates the ryanodine receptors (RyR) allowing the liberation of calcium from the endoplasmic reticulum (7) amplifying the Ca2+ signal. The activity of ERK, PKC, and CaMKII results in AMPA receptor phosphorylation, which is fundamental to increase the number of units in the plasma membrane and increase the receptor efficacy. ERK and CaMKII translocate into the nucleus and activate specific transcription factors such as the cAMP response element-binding protein (CREB) (8). New proteins are synthesized in order to promote long-term changes in synaptic function and synaptic morphology. If dopaminergic modulation occurs, the production of antioxidants is increased (9). Dopamine and D1 receptors form an internalized complex, which reacts with the accumulated ROS as a reducing factor (10). The relative abundance of antioxidant enzymes assures the preponderance of physiological over pathological processes. Antioxidants neutralize the excessive production of ROS, especially those derived from mitochondria (11). In the nucleus, base excision repair (BER) components compensate DNA damage caused by ROS (12).
